Schematic of the DNA repair pathway
The emerging role of RNAs in DNA damage repair. Ben R Hawley, et al. Cell Death Differ. 2017 Apr;24(4):580-587. PMC5384027, F1

A schematic of the DNA repair pathway. The formation of a DSB induces the phosphorylation of ATM, which contributes to the activation of the DNA repair pathway and cell cycle arrest. A series of molecular signalling events lead to the deployment of ubiquitylation (Ub) marks on the histones (red cylinders) in the proximity of DNA breaks, facilitated by RNF8 and RNF168. The recruitment of 53BP1 marks the key crossroad of DSB repair (DSBR) pathway, which branches out into error-free HR or relatively error-prone NHEJ. Small RNAs have been proposed to function at two distinct steps in DSBR. Francia et al. suggested that it affects early signal propagation through ATM phosphorylation (blue arrow), while Gao et al. proposed that it only affects the HR sub-pathway via modulation of Rad51 binding (red arrow)

Text mining of the figure suggests these Homo sapiens genes: FANCD2, BRCA1, RAD51, RNF8, RNF168, MDC1, ATM, RIF1
